Macrophage-derived apoptotic vesicles regulate fate commitment of mesenchymal stem cells via miR155
Macrophage-derived apoptotic vesicles regulate fate commitment of mesenchymal stem cells via miR155. Yuan Zhu, et al. Stem Cell Res Ther. 2022;13:323. PMC9288680, F10

MiR155 regulated adipogenic and osteogenic differentiation of MSCs cultured with macrophage-derived apoVs via the SMAD2 signaling pathway

Candidate Homo sapiens genes, from OCR of the figure and alias matching: SMAD2, BGLAP, RUNX2, MIR155
